Compound: 5-Azacytidine
KEGG compound C11262
Also called: Azacitidine

Properties
- Formula: C8H12N4O5
- Exact mass: 244.0808
- Mol weight: 244.20

Comment
- Same as: D03021

Cross-references
- CAS: 320-67-2
- PubChem: 13439
- ChEBI: 2038
- PDB-CCD: 5AE[PDBj]
- J-GLOBAL: J1.523G
